MNXR157994: H4phosphoethanolaminyltransferase,endoplasmicreticulum

Reaction: Diacylglycerol(plasmodium,C16:0,C16:0) (MNXM1092763) + Mannosyl,phosphoethanolaminyl,trimannosyl-glucosaminyl-acylphosphatidyl inositol(plasmodium,C18:0,C18:1,C16:0) (MNXM1093354) = Tetramannosyl-glucosaminyl-acylphosphatidyl inositol(plasmodium,C18:0,C18:1,C16:0) (MNXM1093329) + Phosphatidyl ethanolamine(plasmodium,C16:0,C16:0) (MNXM1093922)
Not balanced or not checked.
Compounds:
- Diacylglycerol(plasmodium,C16:0,C16:0) (MNXM1092763; biggM:dag_pf_16_0_16_0)
- Mannosyl,phosphoethanolaminyl,trimannosyl-glucosaminyl-acylphosphatidyl inositol(plasmodium,C18:0,C18:1,C16:0) (MNXM1093354; biggM:mem3gacpail_pf_18_0_18_1_16_0)
- Tetramannosyl-glucosaminyl-acylphosphatidyl inositol(plasmodium,C18:0,C18:1,C16:0) (MNXM1093329; biggM:m4gacpail_pf_18_0_18_1_16_0)
- Phosphatidyl ethanolamine(plasmodium,C16:0,C16:0) (MNXM1093922; biggM:pe_pf_16_0_16_0)

The same reaction in each source database:
- BiGG H4ET4er_16_0_16_0 (H4phosphoethanolaminyltransferase,endoplasmicreticulum): Diacylglycerol(plasmodium,C16:0,C16:0) + Mannosyl,phosphoethanolaminyl,trimannosyl-glucosaminyl-acylphosphatidyl inositol(plasmodium,C18:0,C18:1,C16:0) = Phosphatidyl ethanolamine(plasmodium,C16:0,C16:0) + Tetramannosyl-glucosaminyl-acylphosphatidyl inositol(plasmodium,C18:0,C18:1,C16:0)
